Organism: Homo sapiens
Source: OmniPath curated lncRNA targets

Targets, direction not stated (1):
- E2F1 (E2F transcription factor 1): LncRNADisease; PMID 10488129

lncRNA: PCNA-AS1 (PCNA antisense RNA 1)
